# 3-dehydroquinate dehydratase (gene AROD, UniProt C0M8T8, HMDBP12897); also called 3-dehydroquinase, Type I DHQase, Type I dehydroquinase, DHQ1

Organism: Streptococcus equi subsp. equi 4047
EC: 4.2.1.10
Specific function: Involved in the third step of the chorismate pathway, which leads to the biosynthesis of aromatic amino acids. Catalyzes the cis-dehydration of 3-dehydroquinate (DHQ) and introduces the first double bond of the aromatic ring to yield 3-dehydroshikimate.
Domains: DHquinase_I (PF01487)

## Pathways
Biosynthesis of amino acids (map01230); Biosynthesis of secondary metabolites (map01110); chorismate biosynthesis; Phenylalanine, tyrosine and tryptophan biosynthesis (map00400)

## Associated metabolites
D-Erythrose

## Gene Ontology
Biological process: cellular amino acid biosynthetic process; aromatic amino acid family biosynthetic process; chorismate biosynthetic process
Molecular function: 3-dehydroquinate dehydratase activity

## References
PMID 19325880